CXCR4-mediated signaling events (part 4 of 4)
Source: NCI Pathway Interaction Database, through Pathway Commons. Organism: Homo sapiens.
These relations were computed from reaction records, so a cited paper may support only one of the underlying steps.

Relations between its molecules:
SRC changes the state of ABI1 [PMID 1374684, 1381348, 1652056, 2466336, 2833705, 7543144 and 163 more]; ABI2 [PMID 1374684, 1381348, 1652056, 2466336, 2833705, 7543144 and 151 more]; ADAP1 [PMID 1652056, 7982920, 8052307, 9029085, 9307042, 9593664 and 24 more]; AKT1 [PMID 1374684, 1381348, 1652056, 2466336, 2833705, 7543144 and 192 more]; AKT2 [PMID 1374684, 1381348, 1652056, 2466336, 2833705, 7543144 and 152 more]; AKT3 [PMID 1374684, 1381348, 1652056, 2466336, 2833705, 7543144 and 147 more]; APC [PMID 1652056, 7982920, 8052307, 9029085, 9307042, 9593664 and 24 more]; ARAP3 [PMID 1652056, 7982920, 8052307, 9029085, 9307042, 9593664 and 24 more]; ARF6 [PMID 1652056, 7982920, 8052307, 9029085, 9307042, 9417041 and 39 more]; ARFGAP1 [PMID 1708307, 8125934, 8316840, 8903320, 9115251, 9388229 and 14 more]; ARHGEF4 [PMID 1652056, 7982920, 8052307, 9029085, 9307042, 9593664 and 25 more]; BCAR1 [PMID 8621540, 10446041, 10753828, 11257116, 11369622, 11604500 and 36 more]; BRK1, CYFIP2, NCKAP1, WASF2 [PMID 1374684, 1381348, 1652056, 2466336, 2833705, 7543144 and 159 more]; BTK [PMID 1374684, 1381348, 1652056, 2466336, 2833705, 7543144 and 159 more]; CALM1, CALM2, CALM3 [PMID 1708307, 8125934, 8316840, 8639568, 8903320, 9115251 and 21 more]; CHN2 [PMID 1708307, 8125934, 8316840, 8903320, 9115251, 9398617 and 15 more]; CYTH1 [PMID 1652056, 7982920, 8052307, 9029085, 9072969, 9307042 and 25 more]; CYTH2 [PMID 1652056, 7982920, 8052307, 9029085, 9072969, 9307042 and 27 more]; CYTH3 [PMID 1652056, 7982920, 8052307, 9029085, 9072969, 9307042 and 28 more]; DOK1 [PMID 1652056, 7982920, 8052307, 9029085, 9307042, 9593664 and 47 more]; EPS8 [PMID 1652056, 7982920, 8052307, 9029085, 9307042, 9593664 and 52 more]; GAB1 [PMID 1374684, 1381348, 1652056, 2466336, 2833705, 7543144 and 202 more]; GSN [PMID 1652056, 7982920, 8052307, 8744948, 9029085, 9307042 and 27 more]; HRAS [PMID 1379346, 1549362, 1604323, 1652056, 1708307, 2116237 and 169 more]; ITK [PMID 1374684, 1381348, 1652056, 2466336, 2833705, 7543144 and 147 more]; KRAS [PMID 1604323, 1708307, 7542586, 7898932, 8125934, 8223433 and 82 more]; MTOR [PMID 1652056, 7982920, 8052307, 9029085, 9307042, 9593664 and 27 more]; NFATC2 [PMID 1708307, 8125934, 8316840, 8903320, 9115251, 9398617 and 14 more]; NRAS [PMID 1379346, 1604323, 1708307, 7542586, 7898932, 8125934 and 87 more]; PDPK1 [PMID 1374684, 1381348, 1652056, 2466336, 2833705, 7543144 and 154 more].
SRC changes the state of PIK3CA [PMID 1652056, 7982920, 8052307, 9029085, 9307042, 9593664 and 35 more]; PRKCA [PMID 1334462, 1708307, 2196173, 8125934, 8316840, 8319594 and 26 more]; PRKCB [PMID 1334462, 1708307, 2196173, 8125934, 8316840, 8319594 and 20 more]; PRKCD [PMID 1334462, 1708307, 2196173, 7499357, 7935392, 8125934 and 103 more]; PRKCE [PMID 1334462, 1708307, 2196173, 7737351, 8125934, 8316840 and 25 more]; PRKCG [PMID 1708307, 8125934, 8316840, 8319594, 8903320, 9115251 and 16 more]; PRKCH [PMID 1708307, 8125934, 8316840, 8319594, 8903320, 9115251 and 14 more]; PRKCQ [PMID 1334462, 1708307, 2196173, 3919143, 8125934, 8316840 and 27 more]; PRRT2 [PMID 1708307, 8125934, 8316840, 8903320, 9115251, 9398617 and 15 more]; PTK2 [PMID 7529876, 7597091, 8051157, 8824286, 9388267, 9706149 and 352 more]; PXN [PMID 7615549, 10753828, 11369622, 11695992, 11784715, 12590707 and 28 more]; RAC1 [PMID 1374684, 1381348, 1652056, 2466336, 2833705, 7479768 and 323 more]; RASGRP1 [PMID 1334462, 1708307, 2196173, 8125934, 8316840, 8903320 and 21 more]; RASGRP2 [PMID 1334462, 1708307, 2196173, 8125934, 8316840, 8903320 and 21 more]; RRAS [PMID 1708307, 7997267, 8125934, 8316840, 8903320, 9032297 and 29 more]; SGK1 [PMID 1652056, 7982920, 8052307, 9029085, 9307042, 9593664 and 25 more]; SOS1 [PMID 1374684, 1381348, 1652056, 2466336, 2833705, 7543144 and 167 more]; TRPC3 [PMID 1334462, 1708307, 2196173, 8125934, 8316840, 8903320 and 19 more]; VAV2 [PMID 1374684, 1381348, 1652056, 2466336, 2833705, 7543144 and 164 more]; WASF1 [PMID 1374684, 1381348, 1652056, 2466336, 2833705, 7543144 and 152 more].
SYK changes the state of ARFGAP1 [PMID 1319997, 1708307, 2558572, 3144974, 8125934, 8316840 and 21 more]; CALM1, CALM2, CALM3 [PMID 1319997, 1708307, 2558572, 3144974, 8125934, 8316840 and 23 more]; CHN2 [PMID 1319997, 1708307, 2558572, 3144974, 8125934, 8316840 and 21 more]; HRAS [PMID 1319997, 1379346, 1708307, 2558572, 3144974, 7637786 and 51 more]; KRAS [PMID 1319997, 1708307, 2558572, 3144974, 8125934, 8316840 and 27 more]; NFATC2 [PMID 1319997, 1708307, 2558572, 3144974, 8125934, 8316840 and 21 more]; NRAS [PMID 1319997, 1379346, 1708307, 2558572, 3144974, 8125934 and 31 more]; PRKCA [PMID 1319997, 1374290, 1376928, 1599430, 1705565, 1708307 and 48 more]; PRKCB [PMID 1319997, 1374290, 1376928, 1599430, 1705565, 1708307 and 39 more]; PRKCD [PMID 1319997, 1374290, 1376928, 1599430, 1705565, 1708307 and 38 more]; PRKCE [PMID 1319997, 1374290, 1376928, 1599430, 1705565, 1708307 and 38 more]; PRKCG [PMID 1319997, 1374290, 1376928, 1599430, 1705565, 1708307 and 35 more]; PRKCH [PMID 1319997, 1374290, 1376928, 1599430, 1705565, 1708307 and 32 more]; PRKCQ [PMID 1319997, 1374290, 1376928, 1599430, 1705565, 1708307 and 38 more]; PRRT2 [PMID 1319997, 1708307, 2558572, 3144974, 8125934, 8316840 and 22 more]; RASGRP1 [PMID 1319997, 1374290, 1376928, 1599430, 1705565, 1708307 and 40 more]; RASGRP2 [PMID 1319997, 1374290, 1376928, 1599430, 1705565, 1708307 and 34 more]; RRAS [PMID 1319997, 1708307, 2558572, 3144974, 8125934, 8316840 and 29 more]; TRPC3 [PMID 1319997, 1374290, 1376928, 1599430, 1705565, 1708307 and 36 more].
VAV1 changes the state of ABI1 [PMID 1372019, 1374684, 1381348, 1652056, 2466336, 2833705 and 168 more]; ABI2, WASF1 [PMID 1372019, 1374684, 1381348, 1652056, 2466336, 2833705 and 156 more]; ADAP1 [PMID 1652056, 7982920, 8052307, 9029085, 9307042, 9593664 and 24 more]; AKT1 [PMID 1372019, 1374684, 1381348, 1652056, 2466336, 2833705 and 188 more]; AKT2 [PMID 1372019, 1374684, 1381348, 1652056, 2466336, 2833705 and 154 more]; AKT3 [PMID 1372019, 1374684, 1381348, 1652056, 2466336, 2833705 and 149 more]; APC, ARHGEF4 [PMID 1652056, 7982920, 8052307, 9029085, 9307042, 9593664 and 24 more]; ARAP3 [PMID 1652056, 7982920, 8052307, 9029085, 9307042, 9593664 and 24 more]; ARF6 [PMID 1652056, 7982920, 8052307, 9029085, 9307042, 9593664 and 27 more]; ARFGAP1 [PMID 1708307, 8125934, 8316840, 8903320, 9115251, 9388229 and 14 more]; BRK1, CYFIP2, NCKAP1, WASF2 [PMID 1372019, 1374684, 1381348, 1652056, 2466336, 2833705 and 164 more]; BTK [PMID 1372019, 1374684, 1381348, 1652056, 2466336, 2833705 and 161 more]; CALM1, CALM2, CALM3 [PMID 1708307, 8125934, 8316840, 8903320, 9115251, 9398617 and 16 more]; CDC42 [PMID 8805223, 8990121, 9032261, 9799231, 10446041, 11950933 and 9 more]; CHN2 [PMID 1708307, 8125934, 8316840, 8903320, 9115251, 9398617 and 14 more]; CYTH1 [PMID 1652056, 7982920, 8052307, 9029085, 9072969, 9307042 and 25 more]; CYTH2 [PMID 1652056, 7982920, 8052307, 9029085, 9072969, 9307042 and 27 more]; CYTH3 [PMID 1652056, 7982920, 8052307, 9029085, 9072969, 9307042 and 28 more]; DOK1 [PMID 1652056, 7982920, 8052307, 9029085, 9307042, 9593664 and 25 more]; EPS8 [PMID 1652056, 7982920, 8052307, 9029085, 9307042, 9593664 and 29 more]; GAB1 [PMID 1372019, 1374684, 1381348, 1652056, 2466336, 2833705 and 152 more]; GSN [PMID 1652056, 7982920, 8052307, 8744948, 9029085, 9307042 and 24 more]; HRAS [PMID 1371879, 1377053, 1379346, 1549362, 1569084, 1652056 and 202 more]; ITK [PMID 1652056, 7518558, 7982920, 8052307, 8629002, 8630736 and 29 more]; KRAS [PMID 1371879, 1377053, 1569084, 1708307, 1721591, 1898771 and 117 more]; MTOR [PMID 1652056, 7982920, 8052307, 9029085, 9307042, 9593664 and 27 more]; NFATC2 [PMID 1708307, 8125934, 8316840, 8903320, 9115251, 9398617 and 14 more]; NRAS [PMID 1371879, 1377053, 1379346, 1569084, 1708307, 1721591 and 125 more]; PDPK1 [PMID 1372019, 1374684, 1381348, 1652056, 2466336, 2833705 and 151 more]; PIK3CA [PMID 1375946, 1381348, 1652056, 1718989, 7499247, 7513258 and 55 more].
VAV1 changes the state of PRKCA [PMID 1374290, 1376928, 1599430, 1705565, 1708307, 2011584 and 47 more]; PRKCB [PMID 1374290, 1376928, 1599430, 1705565, 1708307, 2011584 and 38 more]; PRKCD [PMID 1374290, 1376928, 1599430, 1705565, 1708307, 2011584 and 47 more]; PRKCE [PMID 1374290, 1376928, 1599430, 1705565, 1708307, 2011584 and 38 more]; PRKCG [PMID 1374290, 1376928, 1599430, 1705565, 1708307, 2011584 and 28 more]; PRKCH [PMID 1374290, 1376928, 1599430, 1705565, 1708307, 2011584 and 25 more]; PRKCQ [PMID 1374290, 1376928, 1599430, 1705565, 1708307, 2011584 and 40 more]; PRRT2 [PMID 1708307, 8125934, 8316840, 8903320, 9115251, 9398617 and 15 more]; RAC1 [PMID 1372019, 1374684, 1381348, 1652056, 2466336, 2833705 and 385 more]; RASGRP1 [PMID 1374290, 1376928, 1599430, 1705565, 1708307, 2011584 and 41 more]; RASGRP2 [PMID 1374290, 1376928, 1599430, 1705565, 1708307, 2011584 and 35 more]; RRAS [PMID 1708307, 8125934, 8316840, 8903320, 9115251, 9228027 and 22 more]; SGK1 [PMID 1652056, 7982920, 8052307, 9029085, 9307042, 9593664 and 25 more]; SOS1 [PMID 1372019, 1374684, 1381348, 1652056, 2466336, 2833705 and 158 more]; TRPC3 [PMID 1374290, 1376928, 1599430, 1705565, 1708307, 2011584 and 36 more]; VAV2 [PMID 1372019, 1374684, 1381348, 1652056, 2466336, 2833705 and 152 more].
Each of VPS4A, VPS4B changes the state of HGS [PMID 14602072].
YES1 changes the state of ARFGAP1 [PMID 1708307, 8125934, 8316840, 8903320, 9115251, 9388229 and 14 more]; CALM1, CALM2, CALM3 [PMID 1708307, 8125934, 8316840, 8903320, 9115251, 9398617 and 16 more]; CHN2 [PMID 1708307, 8125934, 8316840, 8903320, 9115251, 9398617 and 14 more]; HRAS [PMID 1379346, 1708307, 7637786, 7684828, 7828890, 8125934 and 44 more]; KRAS [PMID 1708307, 8125934, 8316840, 8903320, 9115251, 9398617 and 18 more]; NFATC2 [PMID 1708307, 8125934, 8316840, 8903320, 9115251, 9398617 and 14 more]; NRAS [PMID 1379346, 1708307, 8125934, 8316840, 8903320, 9115251 and 24 more]; PRKCA [PMID 1334462, 1708307, 2196173, 8125934, 8316840, 8319594 and 26 more]; PRKCB [PMID 1334462, 1708307, 2196173, 8125934, 8316840, 8319594 and 20 more]; PRKCD [PMID 1334462, 1708307, 2196173, 7499357, 7935392, 8125934 and 35 more]; PRKCE [PMID 1334462, 1708307, 2196173, 7737351, 8125934, 8316840 and 25 more]; PRKCG [PMID 1708307, 8125934, 8316840, 8319594, 8903320, 9115251 and 16 more]; PRKCH [PMID 1708307, 8125934, 8316840, 8319594, 8903320, 9115251 and 14 more]; PRKCQ [PMID 1334462, 1708307, 2196173, 3919143, 8125934, 8316840 and 27 more]; PRRT2 [PMID 1708307, 8125934, 8316840, 8903320, 9115251, 9398617 and 15 more]; RASGRP1 [PMID 1334462, 1708307, 2196173, 8125934, 8316840, 8903320 and 21 more]; RASGRP2 [PMID 1334462, 1708307, 2196173, 8125934, 8316840, 8903320 and 21 more]; RRAS [PMID 1708307, 7997267, 8125934, 8316840, 8903320, 9032297 and 26 more]; TRPC3 [PMID 1334462, 1708307, 2196173, 8125934, 8316840, 8903320 and 19 more].
ZAP70 changes the state of ARFGAP1 [PMID 1708307, 8125934, 8316840, 8903320, 9115251, 9388229 and 14 more]; CALM1, CALM2, CALM3 [PMID 1708307, 1883394, 8125934, 8316840, 8903320, 9115251 and 31 more]; CHN2 [PMID 1708307, 8125934, 8316840, 8903320, 9115251, 9398617 and 14 more]; HRAS [PMID 1379346, 1708307, 7637786, 7684828, 7828890, 8125934 and 44 more]; KRAS [PMID 1708307, 8125934, 8316840, 8903320, 9115251, 9398617 and 16 more]; NFATC2 [PMID 1708307, 1883394, 8125934, 8316840, 8903320, 9115251 and 32 more]; NRAS [PMID 1379346, 1708307, 8125934, 8316840, 8903320, 9115251 and 24 more]; PRKCA [PMID 1708307, 1883394, 8125934, 8316840, 8319594, 8486706 and 37 more]; PRKCB [PMID 1708307, 1883394, 8125934, 8316840, 8319594, 8903320 and 33 more]; PRKCD [PMID 1708307, 1883394, 7935392, 8125934, 8316840, 8319594 and 37 more]; PRKCE [PMID 1708307, 7737351, 8125934, 8316840, 8319594, 8486706 and 20 more]; PRKCG [PMID 1708307, 1883394, 8125934, 8316840, 8319594, 8903320 and 31 more]; PRKCH [PMID 1708307, 8125934, 8316840, 8319594, 8903320, 9115251 and 14 more]; PRKCQ [PMID 1708307, 3919143, 8125934, 8316840, 8319594, 8903320 and 20 more]; PRRT2 [PMID 1708307, 1883394, 8125934, 8316840, 8903320, 9115251 and 30 more]; RASGRP1 [PMID 1708307, 8125934, 8316840, 8903320, 9115251, 9398617 and 15 more]; RASGRP2 [PMID 1708307, 1883394, 8125934, 8316840, 8903320, 9115251 and 30 more]; RRAS [PMID 1708307, 8125934, 8316840, 8903320, 9115251, 9228027 and 22 more]; TRPC3 [PMID 1708307, 8125934, 8316840, 8903320, 9115251, 9398617 and 14 more].
AKT1 controls phosphorylation of BAD [PMID 9346240, 9381178, 9580112, 9636168, 9651683, 10082559 and 118 more]; FOXO1 [PMID 10102273, 10358075, 10358076, 11030146, 11237865, 11311120 and 94 more].
Each of BLK, HCK controls phosphorylation of BCAR1, PTK2, PXN [PMID 10753828, 11369622, 12590707, 15728464].
CSK controls phosphorylation of LCK [PMID 1639064, 1696179, 2141684, 2415973, 2503711, 3352600 and 74 more].
Each of CXCL12, CXCR4 controls phosphorylation of BCAR1, PTK2, PXN [PMID 10753828, 11369622, 12590707, 15728464]; LCK [PMID 1639064, 7553885, 12036857, 12519755]; STAT1, STAT3, STAT5A, STAT5B [PMID 10506573, 15615703]; STAT2 [PMID 10506573, 11369622].
FGR controls phosphorylation of BCAR1, PXN [PMID 10753828, 11369622, 12590707, 15728464]; PTK2 [PMID 7597091, 8051157, 8824286, 10753828, 10821872, 10958798 and 318 more].
FYN controls phosphorylation of BCAR1, PTK2 [PMID 10446041, 10753828, 11369622, 12590707, 15179030, 15728464]; PXN [PMID 7493940, 10753828, 11369622, 12482769, 12590707, 15316024 and 96 more].
Each of GNAI1, GNAI2, GNAI3, GNAO1, GNAZ, GNB1, GNG2, RGS1 controls phosphorylation of BCAR1, PTK2, PXN [PMID 10753828, 11369622, 12590707, 15728464]; CD247, CD3D, CD3E [PMID 2470098, 8642247, 9677202, 9692882, 9924026, 12755691 and 2 more].
GRK2 controls phosphorylation of CXCR4 [PMID 10521508, 12032308, 14704365].
GRK6 controls phosphorylation of CXCR4 [PMID 10521508, 12032308, 14704365, 19116316, 19276368, 19651622 and 18 more].
JAK2 controls phosphorylation of BCAR1, PTK2, PXN [PMID 10753828, 11369622, 12590707, 15728464]; LCK [PMID 7553885, 12036857]; STAT1 [PMID 1281555, 7514165, 7537214, 7690989, 8156998, 8164674 and 158 more]; STAT2 [PMID 9153303, 10506573, 11369622, 12039028]; STAT3 [PMID 7722452, 8626374, 8631962, 8782827, 9038232, 9153303 and 435 more]; STAT5A [PMID 7537213, 7720707, 8671609, 8977232, 9153303, 9389692 and 147 more]; STAT5B [PMID 7537213, 7720707, 8671609, 8977232, 9153303, 9389692 and 15 more].
LCK controls phosphorylation of BCAR1, PTK2 [PMID 10446041, 10753828, 11369622, 12590707, 15179030, 15728464]; PXN [PMID 10753828, 11369622, 12590707, 15728464].
LIMK1 controls phosphorylation of CFL1 [PMID 8824278, 10436159, 10559936, 10613909, 10644754, 11018042 and 110 more].
LYN controls phosphorylation of BCAR1 [PMID 9020138, 10753828, 11369622, 12590707, 15728464]; PTK2 [PMID 10583594, 10753828, 11369622, 12590707, 15728464]; PXN [PMID 10753828, 11369622, 12590707, 15728464].
Each of MAPKAP1, MLST8 controls phosphorylation of AKT1 [PMID 10570282, 11136732, 12167717, 12682230, 12750173, 15262962 and 17 more].
MTOR controls phosphorylation of AKT1 [PMID 8978681, 9228007, 9445477, 9690513, 9722592, 10377409 and 1277 more].
PAG1 controls phosphorylation of LCK [PMID 1639064, 10360179, 11827988, 12036857, 12519755, 15489910 and 4 more].
PAK1 controls phosphorylation of LIMK1 [PMID 10559936, 10652353, 11276226, 11784854, 15660133, 16219803 and 18 more].
PDPK1 controls phosphorylation of AKT1 [PMID 7637810, 8524413, 8617294, 8978681, 9065430, 9094314 and 1399 more].
Each of PIK3CA, PIK3CB, PIK3CG, PIK3R1, PIK3R6 controls phosphorylation of PRKCZ [PMID 15630457, 18596232].
PTPRC controls phosphorylation of LCK [PMID 1639064, 2141684, 2530588, 2548204, 10360179, 11827988 and 8 more].
RAP1B controls phosphorylation of CRK, PTK2B, PXN [PMID 9722546, 11369622, 18319399].
RICTOR controls phosphorylation of AKT1 [PMID 9736715, 10570282, 10574698, 10949937, 11136732, 11313365 and 27 more].
SRC controls phosphorylation of BCAR1 [PMID 10446041, 10753828, 11257116, 11369622, 12590707, 12601080 and 29 more]; PTK2 [PMID 7529876, 7597091, 8051157, 8824286, 9748249, 10446041 and 336 more]; PXN [PMID 10753828, 11369622, 11784715, 12590707, 14636584, 15728464 and 26 more].
SSH1 controls phosphorylation of CFL1 [PMID 16230460].
YES1 controls phosphorylation of BCAR1, PXN [PMID 10753828, 11369622, 12590707, 15728464]; PTK2 [PMID 7597091, 10753828, 10821872, 10958798, 11027591, 11035755 and 115 more].
Each of ARR3, ARRB2, DNM1, HGS controls transport of CXCL12, CXCR4 [PMID 10521508, 10644702, 12032308, 14602072].
ITCH controls transport of CXCL12, CXCR4 [PMID 11641392].
PDPK1 controls transport of AKT1 [PMID 8524413, 8617294, 8978681, 9065430, 9094314, 9108028 and 28 more].
Each of PIK3CA, PIK3CB, PIK3CG, PIK3R1, PIK3R6 controls transport of PRKCZ [PMID 15630457, 18596232].
PRKCZ controls expression of MMP9 [PMID 15630457].
Each of GAB1, GNB1, GNG2, GRAP2, HRAS, KRAS, LAT, LCK, LCP2, NRAS, PDGFB, PDGFRB, PIK3CB, PIK3CG, PIK3R6, PTPN11, SOS1, SRC, VAV1 catalyses a step that precedes the step catalysed by JAK2 [PMID 1652056, 7556092, 7982920, 8052307, 8643691, 9029085 and 34 more].
Each of PIK3CA, PIK3R1 catalyses a step that precedes the step catalysed by JAK2 [PMID 1652056, 7556092, 7982920, 8052307, 8643691, 8744948 and 36 more].
Each of BLK, CBL, FGR, FYN, GRAP2, HCK, ITK, KIRREL1, LAT, LCK, LCP2, NPHS1, NPHS2, PDGFB, PDGFRB, SRC, VAV1, YES1, ZAP70 controls production of 1D-myo-inositol 1,4,5-trisphosphate [PMID 1708307, 8125934, 8316840, 8903320, 9115251, 9398617 and 13 more].
Each of BLNK, BTK, LYN, SYK controls production of 1D-myo-inositol 1,4,5-trisphosphate [PMID 1319997, 1708307, 2558572, 3144974, 8125934, 8316840 and 20 more].
Each of PLCB1, PLCB2, PLCB3 controls production of 1D-myo-inositol 1,4,5-trisphosphate [PMID 1319997, 1328213, 1708307, 2558572, 3144974, 7683662 and 35 more].
PLCG1 controls production of 1D-myo-inositol 1,4,5-trisphosphate [PMID 1319997, 1708307, 2558572, 3144974, 7486687, 8050374 and 34 more].
PLCG2 controls production of 1D-myo-inositol 1,4,5-trisphosphate [PMID 1319997, 1708307, 2558572, 3144974, 8125934, 8316840 and 28 more].
Found in complexes with one another: CD247, CD3D, CD3E, CD3G, CD4, HLA-DRA, HLA-DRB1, LCK, TRAC, TRBC1 [PMID 12040176, 14681455, 15343367, 16418397, 23348415, 28920588 and 3 more].
Found in complexes with one another: CXCL12, CXCR4, JAK2.
Found in complexes with one another: CXCL12, CXCR4, PTPN11.
Found in complexes with one another: CXCL12, CXCR4, PTPN6.
Found in complexes with one another: CXCL12, CXCR4, PTPRC.
Found in complexes with one another: CXCL12, CXCR4, VAV1.
Found in complexes with one another: GNAI1, RGS1 [PMID 14762218].
Found in complexes with one another: GNAI2, RGS1 [PMID 14762218].
Found in complexes with one another: GNAI3, RGS1.
Found in complexes with one another: GNAO1, RGS1.
Found in complexes with one another: GNAZ, RGS1.
Found in complexes with one another: GNA13, GNB1, GNG2 [PMID 7972043, 9238069, 10518015, 15782186, 16099817, 16221676 and 2 more].
Found in complexes with one another: GNB1, GNG2, RACK1 [PMID 7782277].
Found in complexes with one another: GNB1, GNG2, UBQLN1.
Found in complexes with one another: BCAR1, PTK2, PXN [PMID 9148935, 11113628, 11278329, 16849556, 22291036, 24639526].
Found in complexes with one another: CRK, PTK2B, PXN [PMID 11683411].
Found in complexes with one another: MAPKAP1, MLST8, MTOR, RICTOR [PMID 12718876, 14681455, 15268862, 15467718, 15718470, 17041623 and 15 more].
Found in complexes with one another: PIK3CA, PIK3R1 [PMID 10372961, 10508235, 11114738, 13678960, 14681455, 15689573 and 7 more].
Found in complexes with one another: PIK3CB, PIK3R1 [PMID 10372961, 10508235, 11114738, 13678960, 14681455, 15689573 and 7 more].
Found in complexes with one another: CSK, PAG1.
Found in complexes with one another: PIK3CG, PIK3R6 [PMID 10358071, 14681455, 20379207, 24587488].